# 4-coumarate--CoA ligase
KEGG ortholog K01904
EC: 6.2.1.12

## Reactions catalysed
- ATP + 4-Coumarate + CoA <=> AMP + Diphosphate + p-Coumaroyl-CoA (R01616)
- ATP + Caffeate + CoA <=> AMP + Diphosphate + Caffeoyl-CoA (R01943)
- ATP + Ferulate + CoA <=> AMP + Diphosphate + Feruloyl-CoA (R02194)
- ATP + Sinapate + CoA <=> AMP + Diphosphate + Sinapoyl-CoA (R02221)
- ATP + trans-Cinnamate + CoA <=> AMP + Diphosphate + Cinnamoyl-CoA (R02255)
- 5-Hydroxyferulic acid + CoA + ATP <=> 5-Hydroxyferuloyl-CoA + AMP + Diphosphate (R06583)

## Pathways
- Ubiquinone and other terpenoid-quinone biosynthesis (map00130)
- Phenylpropanoid biosynthesis (map00940)
- Metabolic pathways (map01100)
- Biosynthesis of secondary metabolites (map01110)

## Modules
- Monolignol biosynthesis, phenylalanine/tyrosine => monolignol (M00039)
- Flavanone biosynthesis, phenylalanine => naringenin (M00137)

## Functional classification
- Enzymes > 6. Ligases > 6.2  Forming carbon-sulfur bonds > 6.2.1  Acid-thiol ligases > 6.2.1.12  4-coumarate---CoA ligase

## Genes in model organisms
- Drosophila melanogaster (fruit fly): pdgy
- Caenorhabditis elegans (nematode): acs-6
- Arabidopsis thaliana (thale cress): 4CL1, ACOS5, 4CL3, 4CL5, 4CL2, AT4G05160, AT4G19010, AT5G63380
- Oryza sativa japonica (Japanese rice): 112935996, 4CL-3, 4CL.2, 4CLL1, 4CL4, 4CLL7, 4CL, 4CL5, 9267647, 9269113, 4CLL5, 9272068

## Cross-references
- GO: 0016207

## References
- Ehlting J et al. Three 4-coumarate:coenzyme A ligases in Arabidopsis thaliana represent two evolutionarily divergent classes in angiosperms. Plant J 19:9-20 (1999) doi:10.1046/j.1365-313x.1999.00491.x
- Schneider K et al. A new type of peroxisomal acyl-coenzyme A synthetase from Arabidopsis thaliana has the catalytic capacity to activate biosynthetic precursors of jasmonic acid. J Biol Chem 280:13962-72 (2005) doi:10.1074/jbc.M413578200
